propanoyl-[SpnA polyketide synthase] (cpd48890) in ModelSEED biochemistry

formula C17H30N3O9PR2S, charge 0; SMILES *[NH2+][C@@H](COP(=O)([O-])OCC(C)(C)[C@@H](O)C(=O)NCCC(=O)NCCSC(=O)CC)C(*)=O

MetaCyc Propanoyl-SpnA

Formed in:
- H+ + D-methylmalonyl-CoA + a holo [SpnA polyketide synthase] <=> CoA + CO2 + propanoyl-[SpnA polyketide synthase] (rxn58192)
Consumed in:
- NADPH + 2 H+ + Malonyl-CoA + propanoyl-[SpnA polyketide synthase] <=> NADP + CoA + CO2 + 3-hydroxy-pentanoyl-[SpnA polyketide synthase] (rxn57576)